Pathway figure: Inhibitory targeting cGAS-STING-TBK1 axis: Emerging strategies for autoimmune diseases therapy
Paper: Inhibitory targeting cGAS-STING-TBK1 axis: Emerging strategies for autoimmune diseases therapy. Min Zhang, et al. Front Immunol. 2022;13:954129. PMC9511411, F7
Possible Homo sapiens genes, matched automatically to the figure's text: TREX1, FCGR2B, MYSM1, DNASE2

Caption: (A) Inactivation of TREX1 resulted in the accumulation of AdMVs in serum, deletion of the FCGR2B gene, decreased MYSM1 production in PBMC, and elevated TMEM203 signaling in T cells were associated with overexpression of the cGAS-STING signaling pathway, upregulation of IFNs and pro-inflammatory cytokine expression, and induction of SLE; (B) Inactivation of DNase II causes abnormal accumulation of dsDNA, which over-activates the cGAS-STING signaling pathway and triggers CIA.
